Published model iRS1563: Butirosin and neomycin biosynthesis
Organism: Zea mays
2 reactions and 4 genes.
The model file names no subsystems; reactions are grouped by the subsystem or pathway that their identifiers have in BiGG, VMH, KEGG or MetaCyc, so a group may be only a fragment of its pathway.

1. UDP-N-acetyl-D-glucosamine:ribostamycin N-acetyl-D-glucosaminyltransferase
   UDP-N-acetyl-D-glucosamine + Ribostamycin ⇌ UDP + 2'''-N-Acetyl-6'''-deamino-6'''-hydroxyneomycin C  (plastid)
   Genes: LOC103642258

2. 2'''-N-acetyl-6'''-deamino-6'''-hydroxyneomycin C acetylhydrolase
   H2O + 2'''-N-Acetyl-6'''-deamino-6'''-hydroxyneomycin C ⇌ Acetate + 6'''-Deamino-6'''-hydroxyneomycin C  (cytoplasm)
   Genes: LOC542400 or GRMZM2G386046 or LOC542520

Genes: LOC103642258, LOC542400, GRMZM2G386046, LOC542520